# Neuraminidase (gene NA, UniProt P27907, HMDBP14391)

Organism: Influenza B virus (STRAIN B/BEIJING/1/87)
EC: 3.2.1.18
Specific function: Catalyzes the removal of terminal sialic acid residues from viral and cellular glycoconjugates. Cleaves off the terminal sialic acids on the glycosylated HA during virus budding to facilitate virus release. Additionally helps virus spread through the circulation by further removing sialic acids from the cell surface. These cleavages prevent self-aggregation and ensure the efficient spread of the progeny virus from cell to cell. Otherwise, infection would be limited to one round of replication. Described as a receptor-destroying enzyme because it cleaves a terminal sialic acid from the cellular receptors. May facilitate viral invasion of the upper airways by cleaving the sialic acid moieties on the mucin of the airway epithelial cells. Likely to plays a role in the budding process through its association with lipid rafts during intracellular transport. May additionally display a raft-association independent effect on budding. Plays a role in the determination of host range restriction on replication and virulence. Sialidase activity in late endosome/lysosome traffic seems to enhance virus replication.
Domains: Neur (PF00064)

## Gene Ontology
Biological process: viral budding from plasma membrane; carbohydrate metabolic process
Cellular component: host cell plasma membrane; integral to membrane; virion membrane
Molecular function: exo-alpha-(2->8)-sialidase activity; exo-alpha-(2->6)-sialidase activity; exo-alpha-(2->3)-sialidase activity; metal ion binding

## References
PMID 16192481, PMID 1984652, PMID 1740114, PMID 9526556